(3S)-3-hydroxy-homoplatensic-CoA (cpd46958) in ModelSEED biochemistry

formula C41H58N7O20P3S, charge -4, mass 1093.925; SMILES CC(C(=O)SCCNC(=O)CCNC(=O)[C@H](O)C(C)(C)COP(=O)([O-])OP(=O)([O-])OC[C@H]1O[C@@H](n2cnc3c(N)ncnc32)[C@H](O)[C@@H]1OP(=O)([O-])[O-])[C@@H](O)CC[C@]1(C)C(=O)C=C[C@]23C[C@H]4C[C@H](O[C@@]4(C)C2)[C@H]31; InChIKey CVVCEOQRMRPVMN-UMGRXMOMSA-J

MetaCyc CPD-23612

Consumed in:
- (3S)-3-hydroxy-homoplatensic-CoA <=> H2O + homoplatensic-4-enyl-CoA (rxn59840)
- NAD + (3S)-3-hydroxy-homoplatensic-CoA <=> NADH + H+ + 3-oxo-homoplatensic-CoA (rxn60608)